Ortholog: Cbp/p300-interacting transactivator 4
KEGG ortholog K22528
Symbol: CITED4

## Functional classification
* KEGG Orthology (KO) > Not Included in Pathway or Brite > Unclassified: genetic information processing > Transcription

## Genes in model organisms
* Homo sapiens (human): CITED4
* Mus musculus (house mouse): Cited4
* Rattus norvegicus (rat): Cited4
* Danio rerio (zebrafish): cited4b, cited4a

## References
* Braganca J et al. Human CREB-binding protein/p300-interacting transactivator with ED-rich tail (CITED) 4, a new member of the CITED family, functions as a co-activator for transcription factor AP-2. J Biol Chem 277:8559-65 (2002) doi:10.1074/jbc.M110850200
